Caption: The Wood-Ljungdahl pathway (WLP). (A) Pathway diagram of the methyl and carbonyl branches of the WLP (note: H2 is not directly used as a reductant). (B) Genetic representation of the WLP cluster I (formate dehydrogenase), cluster II (methyl branch), and cluster III (carbonyl branch). Lines denote contiguous sequences, while the absence of a line represents a discontinuous operon. The numbers represent the protein-encoding gene (peg) numbers generated by RAST. Consecutive numbers are synonymous with contiguous sequences. (C) Gene arrangement of cluster I of the Wood-Ljungdahl pathway. The formate dehydrogenase subunits are denoted in purple. (D) Phylogenetic tree of formate dehydrogenases from Acetobacterium spp. and closely related proteins. Four distinct FDH branches are highlighted, corresponding to the four types of FDH cluster I.
Paper: Defining Genomic and Predicted Metabolic Features of the Acetobacterium Genus. Daniel E. Ross, et al. mSystems. 2020 Sep-Oct;5(5):e00277-20. PMC7498680
Pathway figure: Defining Genomic and Predicted Metabolic Features of the Acetobacterium Genus
